Gpr4 (MGI:MGI:2441992)
Organism: Mus musculus
Type: Gene Ontology causal activity model

Annotated activities:
- Gpr4 has G protein-coupled receptor activity [PMID 17145776]
- Gpr4 acts causally upstream of or within G protein-coupled receptor signaling pathway [PMID 17145776]
- Gpr4 acts causally upstream of or within response to acidic pH [PMID 17145776]
- Gpr4 acts causally upstream of or within negative regulation of angiogenesis [PMID 17145776]
- Gpr4 acts causally upstream of or within glomerular mesangial cell development [PMID 17145776]
- Gpr4 acts causally upstream of or within angiogenesis involved in wound healing [PMID 17145776]